Organism: Vibrio vulnificus (strain CMCP6)

Member: Formate--tetrahydrofolate ligase, gene fhs (VV2_0216), UniProt Q8D7D8, EC 6.3.4.3
  (6S)-5,6,7,8-tetrahydrofolate + formate + ATP = (6R)-10-formyltetrahydrofolate + ADP + phosphate [RHEA:20221]
  Evidence for the pathway: by sequence model
Member: Bifunctional protein FolD, gene folD (VV1_2022), UniProt Q8DB06, EC 1.5.1.5, 3.5.4.9
  (6R)-5,10-methylene-5,6,7,8-tetrahydrofolate + NADP(+) = (6R)-5,10-methenyltetrahydrofolate + NADPH [RHEA:22812]
  (6R)-5,10-methenyltetrahydrofolate + H2O = (6R)-10-formyltetrahydrofolate + H(+) [RHEA:23700]
  Evidence for the pathway: by sequence model
Member: Serine hydroxymethyltransferase 1, gene glyA1 (VV1_0286), UniProt Q8DFC9, EC 2.1.2.1
  (6R)-5,10-methylene-5,6,7,8-tetrahydrofolate + glycine + H2O = (6S)-5,6,7,8-tetrahydrofolate + L-serine [RHEA:15481]
  Cofactors: pyridoxal 5'-phosphate
  Location: Cytoplasm
  Evidence for the pathway: by sequence model
Member: Serine hydroxymethyltransferase 2, gene glyA2 (VV2_0188), UniProt Q8D7G5, EC 2.1.2.1
  (6R)-5,10-methylene-5,6,7,8-tetrahydrofolate + glycine + H2O = (6S)-5,6,7,8-tetrahydrofolate + L-serine [RHEA:15481]
  Cofactors: pyridoxal 5'-phosphate
  Location: Cytoplasm
  Function: Catalyzes the reversible interconversion of serine and glycine with tetrahydrofolate (THF) serving as the one-carbon carrier. This reaction serves as the major source of one-carbon groups required for the biosynthesis of purines, thymidylate, methionine, and other important biomolecules. Also exhibits THF-independent aldolase activity toward beta-hydroxyamino acids, producing glycine and aldehydes, via a retro-aldol mechanism.
  Evidence for the pathway: by sequence model

Pathway: tetrahydrofolate interconversion (one-carbon metabolism) in Vibrio vulnificus (strain CMCP6).
